Caption: . Schematic summary of CNT mediated signaling pathway related with anti-angiogenic activity.
Paper: Convallatoxin, a Dual Inducer of Autophagy and Apoptosis, Inhibits Angiogenesis In Vitro and In Vivo . Seung Ya Yang, et al. PLoS One. 2014;9(3):e91094. PMC3963847, Figure 8
Pathway figure: Convallatoxin, a Dual Inducer of Autophagy and Apoptosis, Inhibits Angiogenesis In Vitro and In Vivo
